One subsystem of Staphylococcus aureus N315 (BioModels MODEL2007150001), a genome-scale metabolic model of Staphylococcus aureus: 2 reactions.
The model assigns no subsystems; reactions are grouped by the KEGG pathway of their KEGG reaction, so a group may be only a fragment of its pathway.

1. cis-3,4-leucopelargonidin:NADP+ 4-oxidoreductase, EC 1.1.1.219
   cis-3,4-Leucopelargonidin + NADP+ <-> Dihydrokaempferol + NADPH + H+  (cytosol)

2. malonyl-CoA:4-coumaroyl-CoA malonyltransferase (cyclizing, reducing), EC 2.3.1.170
   p-Coumaroyl-CoA <-> Isoliquiritigenin  (cytosol)

Subsystem: Flavonoid biosynthesis